MNXR117566: tRNA-dihydrouridine16/17 synthase [NAD(P)+]

Reaction: NAD(P) (MNXM137) + a 5,6-dihydrouracil16 in tRNA (MNXM14936) = NAD(P)H (MNXM162231) + a uracil16 in tRNA (MNXM22385)
Not balanced or not checked.
Compounds:
- NAD(P) (MNXM137; metacycM:NAD-P-OR-NOP), C21H25N7O14P2*, charge -1, SMILES [*]O[C@@H]1[C@H](O)[C@@H](COP(=O)([O-])OP(=O)([O-])OC[C@H]2O[C@@H]([N+]3=CC=CC(C(N)=O)=C3)[C@H](O)[C@@H]2O)O[C@H]1N1C=NC2=C(N)N=CN=C21
- a 5,6-dihydrouracil16 in tRNA (MNXM14936; metacycM:56-Dihydrouracil16-in-tRNAs), C9H12N2O12P2*2, charge -2, SMILES [*]OP(=O)([O-])OC[C@H]1O[C@@H](N2CCC(=O)NC2=O)[C@H](O)[C@@H]1OP(=O)([O-])O[*]
- NAD(P)H (MNXM162231; metacycM:NADH-P-OR-NOP), C21H26N7O14P2*, charge -2, SMILES [*]O[C@@H]1[C@H](O)[C@@H](COP(=O)([O-])OP(=O)([O-])OC[C@H]2O[C@@H](N3C=CCC(C(N)=O)=C3)[C@H](O)[C@@H]2O)O[C@H]1N1C=NC2=C1N=CN=C2N
- a uracil16 in tRNA (MNXM22385; metacycM:Uracil16-in-tRNAs), C9H10N2O12P2*2, charge -2, SMILES [*]OP(=O)([O-])OC[C@H]1O[C@@H](N2C=CC(=O)NC2=O)[C@H](O)[C@@H]1OP(=O)([O-])O[*]
EC numbers: 1.3.1.88 (tRNA-dihydrouridine(16/17) synthase [NAD(P)(+)])

The same reaction in each source database:
- MetaCyc RXN-12454: a 5,6-dihydrouracil16 in tRNA + NAD(P)+ <= a uracil16 in tRNA + NAD(P)H + H+
- ModelSEED rxn22917 (tRNA-dihydrouridine16/17 synthase [NAD(P)+]; Dus1p; RXN-12454.c; tRNA-5,6-dihydrouracil16/17:NAD(P)+ oxidoreductase; tRNA-dihydrouridine synthase 1): 56-Dihydrouracil16-in-tRNAs + NAD-P-OR-NOP = H+ + NADH-P-OR-NOP + Uracil16-in-tRNAs
